Organism: Homo sapiens
Category: Disease

## Summary
The T helper cells (Th cells) are a type of T cell that play an important role in the immune system, particularly in the adaptive immune system. They help the activity of other immune cells by releasing T cell cytokines. These cells help suppress or regulate immune responses. They are essential in B cell antibody class switching, in the activation and growth of cytotoxic T cells, and in maximizing bactericidal activity of phagocytes such as macrophages.

## Proteins
T-cell surface antigen CD2 (CD2, P06729); T-cell-specific surface glycoprotein CD28 (CD28, P10747); Thy-1 membrane glycoprotein (THY1, P04216); Receptor-type tyrosine-protein phosphatase C (PTPRC, P08575); Intercellular adhesion molecule 1 (ICAM1, P05362); T-cell surface glycoprotein CD4 (CD4, P01730); T-cell surface glycoprotein CD3 delta chain (CD3D, P04234); T-cell surface glycoprotein CD3 epsilon chain (CD3E, P07766); T-cell surface glycoprotein CD3 gamma chain (CD3G, P09693); T-cell surface glycoprotein CD3 zeta chain (CD247, P20963); Integrin alpha-L (ITGAL, P20701); Integrin beta-2 (ITGB2, P05107); TRA protein; TRB protein

## Genes in the diagram
TRA, TRB

## Compounds and other labels in the diagram
TCR-CD3 Complex

## References
PMID 30083170, PMID 30076646

Pathway: T Helper Cell Surface Molecules (PW091396)